microRNA: hsa-miR-589-3p
Species: Homo sapiens
Database: miRTarBase
Content: experimentally tested microRNA to target interactions; genes are those of the organism named

Repressed targets with strong evidence (1):
- MTA2 (metastasis associated 1 family member 2): Luciferase reporter assay, Western blotting, RNA-seq, qRT-PCR; PMID 31452724

Weak evidence from CLASH, PMID 23622248 (5):
- DHX30 (DExH-box helicase 30)
- EEF2 (eukaryotic translation elongation factor 2)
- GNB1 (G protein subunit beta 1)
- IQSEC1 (IQ motif and Sec7 domain ArfGEF 1)
- SPTBN1 (spectrin beta, non-erythrocytic 1)

Weak evidence from HITS-CLIP, PMID 19536157 (4):
MRPS16, KRTAP6-1, FGF1, LIPG

Weak evidence from HITS-CLIP, PMID 21572407 (1):
- SPRED1 (sprouty related EVH1 domain containing 1)

Weak evidence from HITS-CLIP, PMID 23313552 (2):
INTS7 GATAD2B

Weak evidence from HITS-CLIP, PMID 23706177 (1):
GDF6

Weak evidence from HITS-CLIP, PMID 23824327 (15):
- TESPA1 (thymocyte expressed, positive selection associated 1)
- TRPC3 (transient receptor potential cation channel subfamily C member 3)
- AR (androgen receptor)
- ZDHHC24 (zDHHC palmitoyltransferase 24)
- ZNF740 (zinc finger protein 740)
- DAAM2 (dishevelled associated activator of morphogenesis 2)
- POLR1D (RNA polymerase I and III subunit D)
- IGF2BP2 (insulin like growth factor 2 mRNA binding protein 2)
- TENM3 (teneurin transmembrane protein 3)
- ICA1L (islet cell autoantigen 1 like)
- ZNF621 (zinc finger protein 621)
- LRIG1 (leucine rich repeats and immunoglobulin like domains 1)
- RASL11B (RAS like family 11 member B)
- NPAS3 (neuronal PAS domain protein 3)
- ISG20L2 (interferon stimulated exonuclease gene 20 like 2)

Weak evidence from HITS-CLIP, PMID 24906430 (3):
BDH1, SEMA6D, SLC1A5

Weak evidence from HITS-CLIP, PMID 27418678 (1):
- MAP3K13 (mitogen-activated protein kinase kinase kinase 13)

Weak evidence from PAR-CLIP, PMID 20371350 (6):
CDV3 RPL15 SCML2 NAT10 ZNF189 PXDN

Weak evidence from PAR-CLIP, PMID 21572407 (12):
- ASB16 (ankyrin repeat and SOCS box containing 16)
- BBS5 (Bardet-Biedl syndrome 5)
- C3 (complement C3)
- CYP26B1 (cytochrome P450 family 26 subfamily B member 1)
- GOSR1 (golgi SNAP receptor complex member 1)
- HIF1A (hypoxia inducible factor 1 subunit alpha)
- MRPS10 (mitochondrial ribosomal protein S10)
- PARP2 (poly(ADP-ribose) polymerase 2)
- POLR3K (RNA polymerase III subunit K)
- RREB1 (ras responsive element binding protein 1)
- SCO1 (synthesis of cytochrome C oxidase 1)
- TBCCD1 (TBCC domain containing 1)

Weak evidence from PAR-CLIP, PMID 22012620 (5):
AACS ARHGAP27 MTPN TBL1X XIRP2

Weak evidence from PAR-CLIP, PMID 22291592 (1):
- COQ10B (coenzyme Q10B)

Weak evidence from PAR-CLIP, PMID 23446348 (4):
- CAPRIN1 (cell cycle associated protein 1)
- EPS8 (EGFR pathway substrate 8, signaling adaptor)
- FBXW2 (F-box and WD repeat domain containing 2)
- RAB42 (RAB42, member RAS oncogene family)

Weak evidence from PAR-CLIP, PMID 23592263 (9):
BDNF-AS, CALM3, CDKN1A, LMBR1L, MEN1, PLD6, SETD5, TAGLN2, TMBIM6

Weak evidence from PAR-CLIP, PMID 24398324 (2):
- ZBTB34 (zinc finger and BTB domain containing 34)
- ZNF622 (zinc finger protein 622)

Weak evidence from PAR-CLIP, PMID 26701625 (10):
- ACTG1 (actin gamma 1)
- C1orf50 (chromosome 1 open reading frame 50)
- DAZAP2 (DAZ associated protein 2)
- DOT1L (DOT1 like histone lysine methyltransferase)
- GATAD2A (GATA zinc finger domain containing 2A)
- IER3 (immediate early response 3)
- NUCKS1 (nuclear casein kinase and cyclin dependent kinase substrate 1)
- RUSF1 (RUS family member 1)
- TMEM86B (transmembrane protein 86B)
- UBTF (upstream binding transcription factor)

Weak evidence from PAR-CLIP, PMID 27292025 (4):
LPIN3 RAB5C STK26 ZNF844
